GMP biosynthesis via salvage pathway in Streptococcus thermophilus (strain CNRZ 1066)

Class: Purine metabolism

Sub-pathway: GMP from guanine
Step 1 of 1: Hypoxanthine-guanine phosphoribosyltransferase, gene hpt (str0011), UniProt Q5M216, EC 2.4.2.8
  hypoxanthine + 5-phospho-alpha-D-ribose 1-diphosphate => IMP + diphosphate [RHEA:17973]
  guanine + 5-phospho-alpha-D-ribose 1-diphosphate => GMP + diphosphate [RHEA:25424]
  Cofactors: Mg(2+)
  Location: Cytoplasm
  Evidence for the pathway: by similarity
